A drug

Properties:
- Type: Cellular therapy product

Efficacy:
- Transplantable cell

The drug described above: Neltependocel (INN)
KEGG drug D12878
Also called: Vyznova (TN)

Classification:
- New drug approvals in Japan [br08318.html] > Cellular and gene therapy products
- New drug approvals in the USA, Europe and Japan [br08328.html] > Approval dates by FDA, EMA and PMDA

Cross-references:
- PubChem: 497621291
